Curated chemical-gene interactions, Comparative Toxicogenomics Database
Organism: Mus musculus

Interactions in context:
- the compound inhibits the reaction [Acetaminophen results in decreased expression of ALB protein] (PMID 32040233)
- the compound inhibits the reaction [Acetaminophen results in decreased expression of BCL2 protein] (PMID 32040233)
- the compound inhibits the reaction [Acetaminophen results in increased expression of CASP1 protein] (PMID 32040233)
- the compound inhibits the reaction [Acetaminophen results in increased expression of GPT protein] (PMID 32040233)
- the compound inhibits the reaction [Acetaminophen results in increased expression of IL1B protein] (PMID 32040233)
- the compound inhibits the reaction [Acetaminophen results in increased expression of NLRP3 protein] (PMID 32040233)
- the compound binds to and results in increased activity of TRPA1 protein (PMID 17825279)

Effects on cell and tissue processes:
- the compound inhibits the reaction [[Acetaminophen affects lipid catabolic process] which results in increased abundance of Malondialdehyde], in Liver (PMID 32040233)
- the compound affects the reaction [Acetaminophen results in increased necrotic cell death], in Liver (PMID 32040233)

Compound: allicin (MeSH C006452)
